Text mining of the figure suggests these Homo sapiens genes: JAK2, TLR2, STAT1, STAT2, TRAF3, TBK1, MAVS, IRF9, IRF7, IRF3, IRF1, OAS1, IFIT3, OAS2, IFIT2, ISG15, DHX9, IFIT1
Text mining of the figure suggests these Mus musculus genes: Jak2, Tlr2, Stat1, Stat2, Traf3, Od, da, Tbk1, Mavs, Irf9, Irf7, Irf3, Irf1, Ifit3, Oas2, Ifit2, Ifna, Isg15, Dhx9, Ifit1

Caption: In the early phase, viral nucleic acids are recognized by toll-like receptors (TLR) on the plasma and endosomal membranes receptors or within the cytoplasm by melanoma differentiation-associated protein 5 (MDA5), retinoic-acid-inducible gene I (RIG-I), DNA-dependent activator of IFN-regulatory factors (DAI), DDX41, interferon (IFN)-induced protein with tetratricopeptide repeats 6 (IFIT6), cyclic GMP-AMP synthase (cGAS), DexH-box helicase 9 (DHX9), DHX36 or TNFα receptor-associated factor 3 (TRAF3). Signaling from TLR2, DHX9, and DHX36 goes through myeloid differentiation primary response gene 88 (Myd88) which stimulates phosphorylated IFN-regulatory factor 7 (IRF7) to homodimerize and enter the nucleus to increase the transcription of IFNα. Signaling from the endosomal TLRs can also stimulate phosphorylated IRF7 homodimerization, while an alternative signaling pathway is through the TANK binding kinase-1 (TBK1) and IκB kinase ε (IKKε) complex, which stimulates phosphorylated IRF3 homodimerization to induce the transcription of IFNβ. TLR3 can also signal through TRAF3, which induces the phosphorylation of IRF3 via the TBK1 and NF-κB essential modulator (NEMO) complex. The TBK1 and IKKε complex is also formed in response to genomic DNA binding to DAI, DDX41, IFIT6 and cGAS via STING, which is associated with the endoplasmic reticulum. During the replication of genomic DNA, RNA polymerase III forms single stranded RNA replicates that can be detected by MDA5 or RIG-I. MDA5 and RIG-I also sense viral dsRNA and ssRNA and then bind to mitochondrial antiviral signaling protein (MAVS), associated with the mitochondrial membrane, to stimulate the formation of the TBK1 and IKKe complex or MAVS binding stimulates IRF1 to translocate to the nucleus and induce the transcription of IFNλ. In the late phase, the cytokine interleukin-27 (IL-27) binds to its transmembrane plasma receptor composed of interleukin 27 receptor A (IL27RA) and glycoprotein 130 (gp130) stimulating the transcription of oligoadenylate synthetase 2 (OAS2) in an IFN-independent manner. An alternative signal to induce OAS2 independent of IFNs occurs via IRF3. Type II IFNs bind to their receptor consisting of IFNγ receptor 1 (IFNGR1) and IFNGR2; each subunit is associated with janus kinase 2 (JAK2) on the cytoplasmic domain. This activates signal transducers and activators of transcription 1 (STAT1) to become phosphorylated and homodimerize forming IFNγ activation factor (GAF). GAF then translocates to the nucleus and binds to GAF site within the promoter region of target genes to induce the transcription of IRF1, IRF2, IRF8, and IRF9. Type I IFNs bind to their receptor composed of IFNα receptor 1 (IFNAR1) associated with cytoplasmic tyrosine kinase 2 (TYK2) and IFNAR2 associated with cytoplasmic JAK1. Type III IFNs bind to their receptor composed of interleukin 10 receptor 2 (IL10R2) associated with cytoplasmic TYK2 and IFNλ receptor 1 (IFNLR1) associated with cytoplasmic JAK1. Both type I and III IFNs binding to their respective receptors leads to the formation of the phosphorylated STAT1 and phosphorylated STAT2 heterodimer complex which then conjugates with IRF9 to form the IFN-stimulated gene factor 3 (ISGF3) complex. ISGF3 then translocates to the nucleus and binds to the IFN-stimulated response element (ISRE) site within the promoter region of target genes to induce the transcription of OAS1, IFIT1, myxovirus-resistance A (MxA), IRF7, IFIT3, IFIT2, interferon-stimulated protein of 15kDa (ISG15), and protein kinase R (PKR).
Paper: Innate Antiviral Immunity in the Skin. Chelsea Handfield, et al. Trends Immunol. 2018 Apr;39(4):328-340. PMC5993211, F1
Pathway figure: Innate Antiviral Immunity in the Skin
